MNXR104609: Exchange of Suberic Acid

Reaction: octanedioate [side 1] = octanedioate [side 2]
Mass and charge balanced. Transport between compartments.
Compounds:
- octanedioate (MNXM12964; chebi:76282), C8H12O4, charge -2, SMILES O=C([O-])CCCCCCC(=O)[O-]

The same reaction in each source database:
- BiGG EX_subeac_e (Exchange of Suberic Acid): Suberic acid [model boundary] = Suberic acid [extracellular]
- BiGG SUBEACTD (Transport of suberic acid into cytosol (diffusion)): Suberic acid [cytosol] = Suberic acid [peroxisome]
- BiGG SUBEACtd (Transport of Suberic Acid by Diffusion): Suberic acid [extracellular] = Suberic acid [cytosol]
- VMH SUBEACtd: suberic acid [cytosol] => suberic acid [extracellular]
- VMH SUBEACtx: suberic acid [peroxisome] => suberic acid [cytosol]
